ighz (ZFIN:ZDB-GENE-040513-8)
Organism: Danio rerio
Type: Gene Ontology causal activity model

Annotated activities:
- ight acts causally upstream of or within response to lipopolysaccharide [PMID 25725401]